cfs (ZFIN:ZDB-GENE-070117-61)
Organism: Danio rerio
Type: Gene Ontology causal activity model

Annotated activities:
- ZDB-GENE-070117-61 acts causally upstream of or within retina development in camera-type eye [mutant phenotype: PMID 11476583]